serine protease inhibitor Kazal-type 4
KEGG ortholog K23419
Symbol: SPINK4

Functional classification
  KEGG Orthology (KO) > Brite Hierarchies > Protein families: metabolism > Peptidases and inhibitors
  Peptidases and inhibitors > Peptidase inhibitors > Family I1: Kazal family

Genes in model organisms
  Homo sapiens (human): SPINK4
  Mus musculus (house mouse): Spink4
  Rattus norvegicus (rat): Spink4
  Danio rerio (zebrafish): spink4, 100334024

Cross-references
  GO: 0004867

References
  Krause R et al. Molecular cloning and characterization of murine Mpgc60, a gene predominantly expressed in the intestinal tract. Differentiation 63:285-94 (1998) PMID:9810707
